Kinetic measurements of one enzymatic reaction
Homo sapiens: glucuronosyltransferase (EC 2.4.1.17).
  forward direction; rate law Michaelis-Menten; pH 7.4, 37 °C; concentration(UDPglucuronate) 0.003 M, concentration(unknown compound) 0.5 mg/ml, Km(Levofloxacin) 0.01 ± 0.0012 M, Vmax 4.633e-10 ± 5.2e-11 mol s^-1 g^-1, Vmax/Km(Levofloxacin) 4.667e-08 l g^-1 s^-1, concentration(Levofloxacin) 5e-05 to 0.004 M
  forward direction; rate law Michaelis-Menten; recombinant; pH 7.4, 37 °C; concentration(Levofloxacin) 5e-05 to 0.004 M, Km(Levofloxacin) 0.006 ± 0.00097 M, Vmax 3.25e-10 ± 4.717e-11 mol s^-1 g^-1, concentration(unknown compound) 0.5 mg/ml, concentration(UDPglucuronate) 0.003 M, Vmax/Km(Levofloxacin) 5.5e-08 l g^-1 s^-1
  forward direction; rate law Michaelis-Menten; recombinant; pH 7.4, 37 °C; Km(Levofloxacin) 0.0026 ± 0.00019 M, Vmax/Km(Levofloxacin) 8.333e-08 l g^-1 s^-1, concentration(Levofloxacin) 5e-05 to 0.004 M, concentration(UDPglucuronate) 0.003 M, Vmax 2.15e-10 ± 1.267e-11 mol s^-1 g^-1, concentration(unknown compound) 0.5 mg/ml

Reaction: UDPglucuronate + Levofloxacin <-> UDP + Levofloxacin beta-D-glucuronide (SABIO-RK)